Curated chemical-gene interactions, Comparative Toxicogenomics Database
Organism: Homo sapiens

Effects on cell and tissue processes:
- the compound inhibits the reaction [sodium arsenite results in increased positive regulation of platelet aggregation], in Cell Line, Tumor, Blood Platelets (PMID 30428081)

Compound: phenylalanyl-prolyl-arginine chloromethyl ketone-thrombin (MeSH C050815)
